MNXR188279: Itaconate--CoA ligase (GDP-forming), mitochondrial

Reaction: GDP (MNXM1103285) + itaconyl-CoA (MNXM1104182) + phosphate (MNXM9) = GTP (MNXM1103553) + itaconate (MNXM1747) + CoA (MNXM727276)
Mass and charge balanced.
Compounds:
- GDP (MNXM1103285; chebi:58189), C10H12N5O11P2, charge -3, SMILES NC1=NC2=C(N=CN2[C@@H]2O[C@H](COP(=O)([O-])OP(=O)([O-])[O-])[C@@H](O)[C@H]2O)C(=O)N1
- itaconyl-CoA (MNXM1104182; chebi:57381), C26H35N7O19P3S, charge -5, SMILES C=C(CC(=O)SCCNC(=O)CCNC(=O)[C@H](O)C(C)(C)COP(=O)([O-])OP(=O)([O-])OC[C@H]1O[C@@H](N2C=NC3=C2N=CN=C3N)[C@H](O)[C@@H]1OP(=O)([O-])[O-])C(=O)[O-]
- phosphate (MNXM9; chebi:43474), HO4P, charge -2, SMILES [H]OP(=O)([O-])[O-]
- GTP (MNXM1103553; chebi:37565), C10H12N5O14P3, charge -4, SMILES NC1=NC2=C(N=CN2[C@@H]2O[C@H](COP(=O)([O-])OP(=O)([O-])OP(=O)([O-])[O-])[C@@H](O)[C@H]2O)C(=O)N1
- itaconate (MNXM1747; chebi:17240), C5H4O4, charge -2, SMILES C=C(CC(=O)[O-])C(=O)[O-]
- CoA (MNXM727276; chebi:57287), C21H32N7O16P3S, charge -4, SMILES CC(C)(COP(=O)([O-])OP(=O)([O-])OC[C@H]1O[C@@H](N2C=NC3=C2N=CN=C3N)[C@H](O)[C@@H]1OP(=O)([O-])[O-])[C@@H](O)C(=O)NCCC(=O)NCCS
EC numbers: 6.2.1.4 (succinate--CoA ligase (GDP-forming))

The same reaction in each source database:
- BiGG ITCOAL1m (Itaconate--CoA ligase (GDP-forming), mitochondrial): GDP C10H12N5O11P2 + Itaconyl CoA C26H35N7O19P3S + Phosphate = Coenzyme A + GTP C10H12N5O14P3 + Itaconate C5H4O4
- KEGG R02405 (itaconate:CoA ligase (GDP-forming)): GTP + Itaconate + CoA <=> GDP + Orthophosphate + Itaconyl-CoA
- MetaCyc RXN-8988: itaconate + GTP + coenzyme A => itaconyl-CoA + GDP + phosphate
- ModelSEED rxn01732 (Itaconate:CoA ligase (GDP-forming); R02405): CoA + GTP + Itaconate = Phosphate + GDP + Itaconyl-CoA
- VMH ITCOAL1m: Coenzyme A + GTP + itaconate(2-) => hydrogenphosphate + GDP + itaconyl-CoA(5-)
